MNXR203478: reaction in the MetaNetX namespace

Reaction: acetyl-CoA + L-Valyl-tRNA(Val) = N-acetyl-L-valyl-tRNA(Val) + CoA
Not balanced or not checked.

The same reaction in each source database:
- Rhea 81987: L-valyl-tRNA(Val) + acetyl-CoA = N-acetyl-L-valyl-tRNA(Val) + CoA + H(+)
